RXYLT1 (Homo sapiens): relations recorded in Comparative Toxicogenomics Database
Gene-to-gene relations here were derived automatically, often by joining two papers through a shared chemical. They need not mean that one gene acts on the other.

RXYLT1 has its expression controlled by INS [PMID 28628672].
RXYLT1 is affected by 17beta-estradiol [PMID 17404688]; 2-methylcholine [PMID 21179406]; 3-isobutyl-1-methyl-7H-xanthine [PMID 28628672]; CGP 52608 [PMID 28238834]; Lactic Acid [PMID 30851411]; aflatoxin B1 [PMID 27153756]; all-trans-retinoic acid [PMID 33167477]; aristolochic acid A [PMID 33212167]; benzo[a]pyrene diol epoxide I [PMID 19150397, 20018196]; bisphenol F [PMID 28628672]; caffeine [PMID 35688186]; copper(II) sulfate [PMID 19549813]; coumestrol [PMID 19167446]; cyclosporin A [PMID 20106945]; deguelin [PMID 33512557]; dexamethasone [PMID 28628672]; ethanol [PMID 29432896]; indometacin [PMID 28628672]; methylmercury chloride [PMID 28001369]; progesterone [PMID 17404688]; pyrimidifen [PMID 33512557]; silicon dioxide [PMID 25351596]; sunitinib [PMID 31533062]; thifluzamide [PMID 33512557]; trichostatin A [PMID 24935251].
RXYLT1 is affected by valproic acid [PMID 23179753, 24935251, 29154799].
RXYLT1 is in a complex with RORA.